Organism: Acyrthosiphon pisum (Pea aphid)

Sub-pathway: L-methionine from S-methyl-5-thio-alpha-D-ribose 1-phosphate
Step 2 of 6: Probable methylthioribulose-1-phosphate dehydratase, gene ACYPI006933, UniProt C4WU37, EC 4.2.1.109
  5-(methylsulfanyl)-D-ribulose 1-phosphate = 5-methylsulfanyl-2,3-dioxopentyl phosphate + H2O [RHEA:15549]
  Cofactors: Zn(2+)
  Location: Cytoplasm
  Function: Catalyzes the dehydration of methylthioribulose-1-phosphate (MTRu-1-P) into 2,3-diketo-5-methylthiopentyl-1-phosphate (DK-MTP-1-P).
  Evidence for the pathway: by sequence model
Step 3 of 6: Enolase-phosphatase E1, gene ACYPI008421, UniProt C4WUT0, EC 3.1.3.77
  5-methylsulfanyl-2,3-dioxopentyl phosphate + H2O = 1,2-dihydroxy-5-(methylsulfanyl)pent-1-en-3-one + phosphate [RHEA:21700]
  Cofactors: Mg(2+)
  Location: Cytoplasm. Nucleus
  Evidence for the pathway: by sequence model
Step 4 of 6: Enolase-phosphatase E1, gene ACYPI008421, UniProt C4WUT0, EC 3.1.3.77
  5-methylsulfanyl-2,3-dioxopentyl phosphate + H2O = 1,2-dihydroxy-5-(methylsulfanyl)pent-1-en-3-one + phosphate [RHEA:21700]
  Cofactors: Mg(2+)
  Location: Cytoplasm. Nucleus
  Function: Bifunctional enzyme that catalyzes the enolization of 2,3-diketo-5-methylthiopentyl-1-phosphate (DK-MTP-1-P) into the intermediate 2-hydroxy-3-keto-5-methylthiopentenyl-1-phosphate (HK-MTPenyl-1-P), which is then dephosphorylated to form the acireductone 1,2-dihydroxy-3-keto-5-methylthiopentene (DHK-MTPene).
  Evidence for the pathway: by sequence model

Pathway: L-methionine biosynthesis via salvage pathway (amino-acid biosynthesis) in Acyrthosiphon pisum (Pea aphid).
